# PdxW regulon

Organism: Magnetospirillum magnetotacticum MS-1
Source: RegPrecise 3
Regulator type: Transcription factor
Size: 1 genes in 1 operons
Method: comparative genomics reconstruction; positions are relative to the first gene's start codon

Regulated operons:
- pdxO. Site: AAGTGGCTC-(14)-AACTGGGCC-(8)-GAACCGCTT at -84 (score 14.5). Genes: pdxO (Magn03008367): Pyridoxamine 5'-phosphate oxidase-related, FMN-binding.

Biological process: Pyridoxine/pyridoxal homeostasis
Effector: Pyridoxal-5-phosphate
Regulator family: GntR/MocR
Regulator locus tag: Magn03008368
Regulog: PdxW - Rhodospirillales
